MNXR165487: biotin--[biotin carboxyl-carrier protein] ligase

Reaction: N(6)-biotinyl-L-lysyl-[protein] + diphosphate + AMP = L-lysyl-[protein] + biotin + ATP
Not balanced or not checked.
EC numbers: 6.3.4.15 (biotin--[biotin carboxyl-carrier protein] ligase)

The same reaction in each source database:
- Rhea 11756: biotin + L-lysyl-[protein] + ATP = N(6)-biotinyl-L-lysyl-[protein] + AMP + diphosphate + H(+)
